Candidate Homo sapiens genes, from OCR of the figure and alias matching: EMD, BID, GATA4

Caption: Leading to activation of transcription machinery and modulation of the hypertrophic pathway. Inhibition of RSK attenuates the NHE1 induced cardiomyocyte hypertrophic response.
Paper: Na+/H+ Exchanger Isoform 1 Induced Cardiomyocyte Hypertrophy Involves Activation of p90 Ribosomal S6 Kinase. Maiy Jaballah, et al. PLoS One. 2015;10(4):e0122230. PMC4382094, F5
Pathway figure: Na+/H+ Exchanger Isoform 1 Induced Cardiomyocyte Hypertrophy Involves Activation of p90 Ribosomal S6 Kinase
